Pathway figure: Intracellular metabolic pathway for direct Aha synthesis and incorporation
Paper: An Engineered Escherichia coli Strain with Synthetic Metabolism for in‐Cell Production of Translationally Active Methionine Derivatives. Christian Johannes Schipp, et al. Chembiochem. 2020 Dec 11;21(24):3525-3538. PMC7756864, F1
Text mining of the figure suggests these Homo sapiens genes: SCN11A, SLTM, MT-CO2

Caption: Intracellular metabolic pathway for direct Aha synthesis and incorporation. The engineered Met‐auxotrophic E. coli MDS15 and MDS15A host strains are transformed with two different plasmids: one is pSEVA26′glnS‐metY‐metX, carrying the genes for cgHSAT and cgOAHSS expression, under the control of constitutive promoter glnS; the other one is pQE80L, carrying the cDNA target protein under inducible expression of the T5 promoter. The metabolic pathway for Aha intracellular biosynthesis and incorporation into target proteins can be described in three steps: 1) Initially, 3.5 g/L yeast extract is supplied to the recombinant auxotrophic strain as a methionine source to get the metX and metY genes constitutively expressed; at the end of this phase, methionine in the medium should be exhausted. 2) Sodium azide (0.8 mM) and pantothenic acid (1 mM) are fed to the culture three times to ensure Aha intercellular synthesis and accumulation. 3) The expression of target proteins is induced by 0.5 mM IPTG, and Aha is incorporated in place of Met by AUG codon reassignment.
